T-box(Cys) - Bacillales
Bacillales, RegPrecise 3

Biological process: Amino acid metabolism
Effector: Cys-tRNA
Regulator family: RF00230
Regulator type: RNA regulatory element
Genomes: Bacillus clausii KSM-K16 (2 genes); Oceanobacillus iheyensis HTE831 (3 genes); Bacillus subtilis subsp. subtilis str. 168 (2 genes); Bacillus cereus ATCC 14579 (2 genes); Geobacillus kaustophilus HTA426 (2 genes); Bacillus halodurans C-125 (2 genes); Bacillus licheniformis DSM 13 (2 genes); Bacillus pumilus SAFR-032 (2 genes); Paenibacillus sp. JDR-2 (2 genes); Bacillus amyloliquefaciens FZB42 (2 genes); Anoxybacillus flavithermus WK1 (2 genes)

Regulated gene orthologs, most conserved first:
- cysE (Serine acetyltransferase (EC 2.3.1.30)): 11 of 11 genomes (ABC0128, OB0098, BSU00930, BC0109, GK0084, BH0110, BLi00111, BPUM_0078, Pjdr2_5705, RBAM_001180, Aflv_0083)
- cysS (Cysteinyl-tRNA synthetase (EC 6.1.1.16)): 11 of 11 genomes (ABC0129, OB0099, BSU00940, BC0110, GK0085, BH0111, BLi00112, BPUM_0079, Pjdr2_5704, RBAM_001190, Aflv_0084)
- OB0097 (Hypothetical protein): 1 of 11 genomes (OB0097)
